MNXR154463: 1-4,7,10,13,16,19-Docosahexaenoyl-sn-glycerol-3-phosphate O-acyltransferase (C18:0) (CoA Substrate)

Reaction: 1-4,7,10,13,16,19-Docosahexaenoyl-sn-glycerol-3-phosphate + octadecanoyl-CoA = 1-4,7,10,13,16,19-docosahexaenoyl-2-octadecanoyl-sn-glycerol-3-phosphate + CoA
Not balanced or not checked.
Compounds:
- 1-4,7,10,13,16,19-Docosahexaenoyl-sn-glycerol-3-phosphate (MNXM1091659; biggM:1docos4710131619eg3p)
- octadecanoyl-CoA (MNXM1104352; chebi:57394), C39H66N7O17P3S, charge -4, SMILES CCCCCCCCCCCCCCCCCC(=O)SCCNC(=O)CCNC(=O)[C@H](O)C(C)(C)COP(=O)([O-])OP(=O)([O-])OC[C@H]1O[C@@H](N2C=NC3=C2N=CN=C3N)[C@H](O)[C@@H]1OP(=O)([O-])[O-]
- 1-4,7,10,13,16,19-docosahexaenoyl-2-octadecanoyl-sn-glycerol-3-phosphate (MNXM1093586; biggM:pa226n3180)
- CoA (MNXM727276; chebi:57287), C21H32N7O16P3S, charge -4, SMILES CC(C)(COP(=O)([O-])OP(=O)([O-])OC[C@H]1O[C@@H](N2C=NC3=C2N=CN=C3N)[C@H](O)[C@@H]1OP(=O)([O-])[O-])[C@@H](O)C(=O)NCCC(=O)NCCS

The same reaction in each source database:
- BiGG AGPATCOA_DHA_STC_c (1-4,7,10,13,16,19-Docosahexaenoyl-sn-glycerol-3-phosphate O-acyltransferase (C18:0) (CoA Substrate)): Coenzyme A + 1-4,7,10,13,16,19-docosahexaenoyl-2-octadecanoyl-sn-glycerol-3-phosphate = Octadecanoyl-coa + 1-4,7,10,13,16,19-Docosahexaenoyl-sn-glycerol-3-phosphate
